# Gal-B2-C18
Type: peptide

Targets:
- GAL1 receptor [GALR1] (agonist; pKi 8.4; human; PMID 19199479)
- GAL2 receptor [GALR2] (agonist; pKi 7.8; human; PMID 19199479)